Inhibition of Insulin Secretion by Adrenaline/Noradrenaline
Signed pathway graph from Reactome. Organism: Homo sapiens.
Genes (1): ADCY8

- G-protein i/o alpha:GDP:G-protein beta:G-protein gamma Complex activates or gives rise to (+) G-protein i/o alpha:GTP:G-protein beta:G-protein gamma Complex; GDP
- GTP activates or gives rise to (+) G-protein i/o alpha:GTP:G-protein beta:G-protein gamma Complex; GDP
- G-protein beta gamma Complex (candidates) is a complex of G-protein i/o alpha:GTP:G-protein beta:G-protein gamma Complex
- G-protein alpha i/o:GTP Complex is a complex of G-protein i/o alpha:GTP:G-protein beta:G-protein gamma Complex
- G-protein alpha i/o:GTP Complex activates or gives rise to (+) Inward Rectifying Potassium Channel (open); Insulin
- Adenylate cyclase type VIII: G-protein beta gamma Complex is a complex of ADCY8, G-protein beta gamma Complex (candidates)
- Adrenaline/Noradrenaline:Alpha-2A/2C Adrenergic Receptor Complex is a complex of Adrenaline, Alpha-2A/2C Adrenergic Receptors
- Inward Rectifying Potassium Channel (closed) activates or gives rise to (+) Inward Rectifying Potassium Channel (open)